Acetyl-CoA biosynthesis in Haemophilus influenzae (strain ATCC 51907 / DSM 11121 / KW20 / Rd)

Class: Metabolic intermediate biosynthesis

Sub-pathway: acetyl-CoA from acetate
Step 1 of 2: Acetate kinase, gene ackA (HI_1204), UniProt P44406, EC 2.7.2.1
  acetate + ATP = acetyl phosphate + ADP [RHEA:11352]
  Cofactors: Mg(2+), Mn(2+)
  Location: Cytoplasm
  Function: Catalyzes the formation of acetyl phosphate from acetate and ATP. Can also catalyze the reverse reaction.
  Evidence for the pathway: by sequence model
Step 2 of 2: Phosphate acetyltransferase, gene pta (HI_1203), UniProt P45107, EC 2.3.1.8
  acetyl-CoA + phosphate = acetyl phosphate + CoA [RHEA:19521]
  Location: Cytoplasm
